Reaction catalysed:
- a 2-(all-trans-polyprenyl)phenol + NADPH + O2 + H(+) = a 3-(all-trans-polyprenyl)benzene-1,2-diol + NADP(+) + H2O
Rhea reactions: 2-all-trans-octaprenylphenol + NADPH + O2 + H(+) = 3-(all-trans-octaprenyl)benzene-1,2-diol + NADP(+) + H2O (RHEA:27790); a 2-(all-trans-polyprenyl)phenol + NADPH + O2 + H(+) = a 3-(all-trans-polyprenyl)benzene-1,2-diol + NADP(+) + H2O (RHEA:55892)
Cofactors recorded on its proteins: FAD (3)
Pathways recorded on its proteins:
- Cofactor biosynthesis; ubiquinone biosynthesis (3)

Swiss-Prot proteins (3 in 3 organisms):
- Escherichia coli (strain K12): ubiI (P25535)
- Neisseria meningitidis serogroup C / serotype 2a (strain ATCC 700532 / DSM 15464 / FAM18): ubiM (A1KVW0)
- Rhodospirillum rubrum (strain ATCC 11170 / ATH 1.1.1 / DSM 467 / LMG 4362 / NCIMB 8255 / S1): ubiL (Q2RMZ4)

This is EC 1.14.13.240, 2-polyprenylphenol 6-hydroxylase.
Class: Oxidoreductases (EC 1.-.-.-) > Acting on paired donors, with incorporation or reduction of molecular oxygen. The oxygen incorporated need not be derived from O2 (EC 1.14.-.-) > With NADH or NADPH as one donor, and incorporation of one atom of oxygen (EC 1.14.13.-)
Comments:
- The enzyme from the bacterium Escherichia coli (UbiI) catalyzes the first hydroxylation during the aerobic biosynthesis of ubiquinone.
- The enzyme from the bacterium Neisseria meningitidis (UbiM) can also catalyze the two additional hydroxylations that occur in the pathway (cf. EC 1.14.99.60).
